A KEGG ortholog group

Functional classification
* KEGG Orthology (KO) > Brite Hierarchies > Protein families: signaling and cellular processes > Domain-containing proteins not elsewhere classified
* Domain-containing proteins not elsewhere classified > LIM domain-containing proteins > CRP family proteins

Name of this ortholog: cysteine-rich protein 2/3
KEGG ortholog K24413
Symbol: CRIP2_3, CRP2_3

Genes in model organisms
* Homo sapiens (human): CRIP2, CRIP3
* Mus musculus (house mouse): Crip3, Crip2
* Rattus norvegicus (rat): Crip2, Crip2l2, Crip3
* Danio rerio (zebrafish): crip2l, crip2, crip3

References
* Karim MA et al. Human ESP1/CRP2, a member of the LIM domain protein family: characterization of the cDNA and assignment of the gene locus to chromosome 14q32.3. Genomics 31:167-76 (1996) PMID:8824798
* Casrouge A et al. The human and mouse orthologous LIM-only proteins respectively encoded in chromosome 6 and 17 show a different expression pattern. Microbes Infect 6:1063-72 (2004) PMID:15380775
